omrA
Escherichia coli K-12 MG1655, RegulonDB 14.5

Location: 2976102-2976189, reverse strand
Promoter sequences: the transcription start is the capital letter

Genes in order:
1. omrA (b4444): small regulatory RNA OmrA

Transcription units:
- omrA, from promoter omrAp, start 0 from omrA, sequence ccttcattcctttgcgttttctcgctggcgaagagtcgtcgtgcagaccacaatcaagatCccagaggtattgattggtga; activated by OmpR-P. Strong evidence, PMID 11448770, 31540875.
